Organism: Arabidopsis thaliana

Ligands in cell-cell communication lists:
1. CYSB: listed by PlantPhoneDB; from interactome2.0

Receptor: TAF13
Protein name: Transcription initiation factor TFIID subunit 13